# HIV-Tat
Type: peptide

Targets:
1. CCR2 [CCR2] (agonist; human)
2. CCR2 [CCR2] (agonist, full agonist; pIC50 8.3; human; PMID 9789057)
3. CCR3 [CCR3] (agonist; human)
4. CCR3 [CCR3] (agonist, full agonist; pIC50 7.2; human; PMID 9789057)
5. CXCR4 [CXCR4] (antagonist, selective; human)